Standing your Ground to Exoribonucleases: Function of Flavivirus Long Non-coding RNAs
Standing your Ground to Exoribonucleases: Function of Flavivirus Long Non-coding RNAs. Phillida A. Charley, et al. Virus Res. ;212:70-77. PMC4744573, Figure 1

The degradation of mRNAs is generally initiated by deadenylation via the CCR4-NOT deadenylase complex (as well as some contribution from other deadenylases). As seen in the center portion of the diagram, deadenylated mRNAs then generally undergo decapping by DCP2 to generate a 5’ monophosphate containing RNA. This decapped mRNA is then rapidly and processively degraded by the 5’-3’ exonuclease Xrn1. Xrn1-mediated mRNA decay can feedback in some fashion to the nucleus where it helps to buffer mRNA synthesis at the level of transcription to maintain cellular homeostasis. As seen on the right side of the diagram, deadenylated mRNAs can also be degraded by an alternative 3’-5’ exonucleolytic pathway mediated by the Dis3 enzyme associated with the RNA exosome or an independent exonuclease called Dis3L2. Finally (left side of the diagram), if an mRNA is subjected to endonucleolytic cleavage (e.g. by RNAi-mediated decay, RNAse L digestion, etc.), the newly formed and fully accessible 5’ monophosphate and 3’ OH containing RNA fragments are rapidly degraded by the two exonucleolytic pathways as indicated.

Automatic matches of the figure's words to Homo sapiens gene names (unchecked): DIS3L2, DCP2, XRN1
